Caption: PCK2, mitochondrial isoform of phosphoenolpyruvate carboxykinase (PEPCK); PC, pyruvate carboxylase; MCT1, monocarboxylate transporter 1; MCT4, monocarboxylate transporter 4.
Paper: PEPCK in cancer cell starvation. Katharina Leithner. Oncoscience. 2015;2(10):805-806. PMC4671929, Figure 1
Pathway figure: PEPCK in cancer cell starvation
